BIL1 (SGD:S000005830)
GO-CAM causal activity model. Organism: Saccharomyces cerevisiae S288C.

Annotated activities:
- BIL1 has no recorded molecular function [GO_REF:0000015]
- BIL1 acts in actin filament bundle assembly [PMID 23671312]
Other statements:
- BIL1 (located in cellular bud neck) [PMID 23671312]
- BIL1 (located in cellular bud tip) [PMID 23671312]
- BIL1 (located in cellular bud) [PMID 14562095]
- BIL1 (located in cytoplasm) [PMID 14562095]
- BIL1 (located in mating projection tip) [PMID 19053807]